MNXR179981: nitrile,NADPH:oxygen oxidoreductase

Reaction: 2 ADP (MNXM40333) + R-CN (MNXM728774) + O2 (MNXM735438) + NADPH (MNXM738702) = NADP(+) (MNXM5) + Cyanohydrin (MNXM728224) + H2O (WATER)
Not balanced or not checked.
Compounds:
- ADP (MNXM40333; chebi:456216), C10H12N5O10P2, charge -3, SMILES NC1=NC=NC2=C1N=CN2[C@@H]1O[C@H](COP(=O)([O-])OP(=O)([O-])[O-])[C@@H](O)[C@H]1O
- R-CN (MNXM728774; seedM:cpd00542), CN*, charge 0, SMILES [*]C#N
- O2 (MNXM735438; chebi:15379), O2, charge 0, SMILES O=O
- NADPH (MNXM738702; chebi:57783), C21H26N7O17P3, charge -4, SMILES NC(=O)C1=CN([C@@H]2O[C@H](COP(=O)([O-])OP(=O)([O-])OC[C@H]3O[C@@H](N4C=NC5=C4N=CN=C5N)[C@H](OP(=O)([O-])[O-])[C@@H]3O)[C@@H](O)[C@H]2O)C=CC1
- NADP(+) (MNXM5; chebi:58349), C21H25N7O17P3, charge -3, SMILES NC(=O)C1=CC=C[N+]([C@@H]2O[C@H](COP(=O)([O-])OP(=O)([O-])OC[C@H]3O[C@@H](N4C=NC5=C4N=CN=C5N)[C@H](OP(=O)([O-])[O-])[C@@H]3O)[C@@H](O)[C@H]2O)=C1
- Cyanohydrin (MNXM728224; seedM:cpd12754), C2HNO*2, charge 0, SMILES [*]C([*])(O)C#N
- H2O (WATER; mnx:WATER), H2O, charge 0, SMILES [H]O[H]
EC numbers: 1.14.13.-

The same reaction in each source database:
- ModelSEED rxn31669 (nitrile,NADPH:oxygen oxidoreductase; R02829_c): NADPH + O2 + 2 ADP + R-CN = H2O + NADP + Cyanohydrin
